Acetylcysteine (part 1 of 9)
Mus musculus, Comparative Toxicogenomics Database, MeSH D000111

Acetylcysteine results in increased expression of protein:
- Sftpb, Sftpc (PMID 27208422)
- Ahr (PMID 21569840)
- Gpx1 (PMID 26867644)
- Hmox1 (PMID 16171798)
- Sod2 (PMID 17010595)
- Sqstm1 (PMID 33462182)

Acetylcysteine results in decreased expression of mRNA:
- Acta2, Col1a1 (PMID 40024562)
- Gadd45a (PMID 26867644)
- Nfe2l2 (PMID 36786954)

Acetylcysteine affects the expression of protein:
- Il1b, Nfkbia, Tnf (PMID 16214328)

Acetylcysteine results in decreased secretion of protein:
- Ccl3 (PMID 28555929)
- Pgr (PMID 30648648)

Acetylcysteine results in increased expression of mRNA:
- Ppara (PMID 40024562)
- Sod2 (PMID 17010595)

Acetylcysteine results in decreased expression of protein:
- Acta2 (PMID 40024562)

Acetylcysteine results in increased activity of:
- Casp3 (PMID 15375156)

Acetylcysteine results in increased expression of protein modified form:
- Casp3 (PMID 25891866)

Acetylcysteine affects the susceptibility to protein mutant form:
- Fxn (PMID 16120311)

Acetylcysteine results in increased cleavage of protein:
- Parp1 (PMID 15375156)

Acetylcysteine results in decreased phosphorylation of protein:
- Rela (PMID 36786954)

Interactions in context:
- Acetylcysteine inhibits the reaction [NSC 680410 results in decreased phosphorylation of ABL1 protein] (PMID 16481037)
- Acetylcysteine inhibits the reaction [Chlorpyrifos results in increased expression of ACHE mRNA alternative form] (PMID 27163631)
- Acetylcysteine inhibits the reaction [Streptozocin results in increased activity of ACHE protein] (PMID 27087133, 28499986)
- ACHE protein affects the susceptibility to Acetylcysteine (PMID 29253600)
- [Acetylcysteine co-treated with baicalin] inhibits the reaction [Cadmium Chloride results in increased expression of ACTA2 protein] (PMID 38241915)
- Acetylcysteine inhibits the reaction [[bisphenol A co-treated with Dietary Fats co-treated with Cholesterol co-treated with Cholic Acid] results in increased expression of ACTA2 protein] (PMID 35622622)
- Acetylcysteine inhibits the reaction [Hydrogen Peroxide results in increased expression of ACTA2 protein] (PMID 32659284)
- Acetylcysteine inhibits the reaction [[nickel chloride results in increased abundance of Nickel] which results in increased expression of ACTA2 protein] (PMID 38488660)
- Acetylcysteine inhibits the reaction [sodium arsenite results in increased expression of ACTA2 protein] (PMID 21134390)
- Acetylcysteine inhibits the reaction [AGT protein modified form results in increased abundance of Reactive Oxygen Species] (PMID 30703374)
- Acetylcysteine inhibits the reaction [sodium arsenite results in increased expression of AGTR1 mRNA] (PMID 23603059)
- Acetylcysteine inhibits the reaction [NOX4 protein promotes the reaction [[Lipopolysaccharides co-treated with IFNG1 protein] results in increased expression of AIF1 protein]] (PMID 36762617)
- Acetylcysteine inhibits the reaction [Cadmium Chloride affects the localization of AIFM1 protein] (PMID 18506790)
- Acetylcysteine inhibits the reaction [Silicon Dioxide results in increased expression of AIM2 mRNA] (PMID 39362619)
- Acetylcysteine inhibits the reaction [Silicon Dioxide results in increased expression of AIM2 protein] (PMID 39362619)
- Acetylcysteine inhibits the reaction [cadmium acetate results in decreased expression of AKT1 protein] (PMID 24933620)
- Acetylcysteine inhibits the reaction [Cadmium Chloride results in increased phosphorylation of AKT1 protein] (PMID 23948867, 24299490, 24449419)
- Acetylcysteine inhibits the reaction [Cadmium results in increased phosphorylation of AKT1 protein] (PMID 24449419)
- Acetylcysteine inhibits the reaction [Endosulfan results in increased phosphorylation of AKT1 protein] (PMID 25199686)
- Acetylcysteine inhibits the reaction [INS1 protein results in increased phosphorylation of AKT1 protein] (PMID 27117918)
- Acetylcysteine inhibits the reaction [Mercuric Chloride results in increased phosphorylation of AKT1 protein] (PMID 16731823)
- Acetylcysteine inhibits the reaction [Methylmercury Compounds results in increased phosphorylation of AKT1 protein] (PMID 16731823)
- Acetylcysteine inhibits the reaction [Tobacco Smoke Pollution results in increased expression of AKT1 mRNA] (PMID 16137721)
- Acetylcysteine inhibits the reaction [Paraquat results in decreased expression of ALKBH5 mRNA] (PMID 34425375)
- Acetylcysteine inhibits the reaction [[Aluminum Chloride results in increased abundance of Aluminum] which results in decreased expression of ALPL mRNA] (PMID 34547296)
- Acetylcysteine promotes the reaction [baicalin inhibits the reaction [Cadmium Chloride results in increased secretion of ALPL protein]] (PMID 38241915)
- Acetylcysteine inhibits the reaction [sodium arsenite results in increased expression of APEX1 mRNA] (PMID 17938202)
- Acetylcysteine inhibits the reaction [chromium hexavalent ion results in increased phosphorylation of ATF2 protein] (PMID 19654923)
- Acetylcysteine inhibits the reaction [Acrylamide results in increased expression of and affects the localization of ATF3 protein] (PMID 25531190)
- Acetylcysteine inhibits the reaction [chloroacetic acid results in increased expression of ATF4 protein] (PMID 25451595)
- Acetylcysteine inhibits the reaction [Hydrogen Peroxide results in increased expression of ATF4 mRNA] (PMID 32578922)
- Acetylcysteine inhibits the reaction [Hydrogen Peroxide results in increased expression of ATF4 protein] (PMID 32578922)
- Acetylcysteine inhibits the reaction [methylmercuric chloride results in increased expression of ATF4 protein] (PMID 31330229)
- Acetylcysteine promotes the reaction [perfluorooctanoic acid results in increased expression of ATF4 mRNA] (PMID 32578922)
- Acetylcysteine inhibits the reaction [Arecoline results in increased expression of ATF6 protein] (PMID 38450909)
- Acetylcysteine inhibits the reaction [chloroacetic acid results in increased cleavage of ATF6 protein] (PMID 25451595)
- Acetylcysteine inhibits the reaction [methylmercuric chloride results in increased cleavage of ATF6 protein] (PMID 31330229)
- Acetylcysteine inhibits the reaction [mono-(2-ethylhexyl)phthalate results in increased expression of ATF6 protein] (PMID 37692514)
- Acetylcysteine inhibits the reaction [sodium arsenite results in increased expression of ATF6 protein] (PMID 21911445)
- Acetylcysteine inhibits the reaction [Zinc Oxide analog results in increased expression of ATG10 mRNA] (PMID 24614525)
- Acetylcysteine inhibits the reaction [Zinc Oxide analog results in increased expression of ATG12 mRNA] (PMID 24614525)
- Acetylcysteine inhibits the reaction [Paraquat results in decreased expression of ATG4C mRNA] (PMID 34425375)
- Acetylcysteine inhibits the reaction [Arsenic Trioxide results in increased expression of ATG5 mRNA] (PMID 33462182)
- Acetylcysteine inhibits the reaction [Zinc Oxide analog results in increased expression of ATG5 mRNA] (PMID 24614525)
- Acetylcysteine inhibits the reaction [Arsenic Trioxide results in increased expression of ATG7 mRNA] (PMID 33462182)
- Acetylcysteine inhibits the reaction [2-chloroethyl ethyl sulfide results in increased expression of ATM protein] (PMID 32142722)
- Acetylcysteine inhibits the reaction [bisphenol A results in increased expression of ATOX1 mRNA] (PMID 36315628)
- Acetylcysteine inhibits the reaction [bisphenol A results in increased expression of ATP2A2 mRNA] (PMID 36315628)
- Acetylcysteine affects the reaction [NFE2L2 protein affects the reaction [Cadmium results in increased expression of ATP6V0D2 mRNA]] (PMID 38896780)
- Acetylcysteine affects the reaction [[NFE2L2 protein affects the susceptibility to sodium arsenite] affects the reaction [[CSF1R protein co-treated with TNFSF11 protein] affects the expression of ATP6V0D2 mRNA]] (PMID 30742845)
- [Acetylcysteine co-treated with CSF1R protein co-treated with TNFSF11 protein] results in decreased expression of ATP6V0D2 mRNA (PMID 30742845)
- Acetylcysteine inhibits the reaction [Cadmium results in increased expression of ATP6V0D2 mRNA] (PMID 38896780)
- Acetylcysteine inhibits the reaction [[sodium arsenite co-treated with CSF1R protein co-treated with TNFSF11 protein] results in increased expression of ATP6V0D2 mRNA] (PMID 30742845)
- Acetylcysteine inhibits the reaction [Arsenic Trioxide results in increased expression of BAK1 mRNA] (PMID 21533816)
- Acetylcysteine inhibits the reaction [Methylmercury Compounds results in increased expression of BAK1 mRNA] (PMID 21549813)
- Acetylcysteine inhibits the reaction [1,3-dichloro-2-propanol results in increased expression of BAX protein] (PMID 29248572)
- Acetylcysteine inhibits the reaction [[Aluminum Chloride results in increased abundance of Aluminum] which results in increased expression of BAX mRNA] (PMID 34547296)
- Acetylcysteine inhibits the reaction [[Aluminum Chloride results in increased abundance of Aluminum] which results in increased expression of BAX protein] (PMID 34547296)
- Acetylcysteine inhibits the reaction [Arsenic Trioxide results in increased expression of BAX mRNA] (PMID 21533816)
- Acetylcysteine inhibits the reaction [bisphenol A results in increased activity of BAX protein] (PMID 33485121)
- Acetylcysteine inhibits the reaction [bisphenol A results in increased expression of BAX mRNA] (PMID 26512966)
- Acetylcysteine inhibits the reaction [Cisplatin results in increased expression of BAX protein] (PMID 21616140)
- Acetylcysteine inhibits the reaction [[cupric chloride results in increased abundance of Copper] promotes the reaction [[lead acetate results in increased abundance of Lead] which results in increased expression of BAX protein]] (PMID 40010429)
- Acetylcysteine inhibits the reaction [dibromoacetonitrile results in increased expression of BAX protein] (PMID 38065397)
- Acetylcysteine inhibits the reaction [ginsenoside Re inhibits the reaction [3-Pyridinecarboxylic acid, 1,4-dihydro-2,6-dimethyl-5-nitro-4-(2-(trifluoromethyl)phenyl)-, Methyl ester results in increased expression of BAX protein]] (PMID 37308051)
- Acetylcysteine inhibits the reaction [Methylmercury Compounds results in increased expression of BAX mRNA] (PMID 21549813)
- Acetylcysteine inhibits the reaction [mono-(2-ethylhexyl)phthalate results in increased expression of BAX mRNA] (PMID 23077170)
- Acetylcysteine inhibits the reaction [mono-(2-ethylhexyl)phthalate results in increased expression of BAX protein] (PMID 39307383)
- Acetylcysteine inhibits the reaction [Paraquat results in increased expression of BAX protein] (PMID 31368586)
- Acetylcysteine inhibits the reaction [salubrinal promotes the reaction [Cisplatin results in increased expression of BAX protein]] (PMID 21616140)
- Acetylcysteine inhibits the reaction [Streptozocin results in increased activity of BCHE protein] (PMID 27087133)
- Acetylcysteine inhibits the reaction [1,3-dichloro-2-propanol results in decreased expression of BCL2 protein] (PMID 29248572)
- Acetylcysteine inhibits the reaction [3-Pyridinecarboxylic acid, 1,4-dihydro-2,6-dimethyl-5-nitro-4-(2-(trifluoromethyl)phenyl)-, Methyl ester results in decreased expression of BCL2 protein] (PMID 37308051)
- Acetylcysteine inhibits the reaction [[Aluminum Chloride results in increased abundance of Aluminum] which results in decreased expression of BCL2 mRNA] (PMID 34547296)
- Acetylcysteine inhibits the reaction [[Aluminum Chloride results in increased abundance of Aluminum] which results in decreased expression of BCL2 protein] (PMID 34547296)
- Acetylcysteine inhibits the reaction [bisphenol A results in decreased activity of BCL2 protein] (PMID 33485121)
- Acetylcysteine inhibits the reaction [bisphenol A results in decreased expression of BCL2 protein] (PMID 24909818)
- Acetylcysteine inhibits the reaction [Cadmium Chloride results in decreased expression of BCL2 mRNA] (PMID 36750343)
- Acetylcysteine inhibits the reaction [[Cadmium Chloride results in increased abundance of Cadmium] which results in decreased expression of BCL2 mRNA] (PMID 30796935)
- Acetylcysteine inhibits the reaction [[Cadmium Chloride results in increased abundance of Cadmium] which results in decreased expression of BCL2 protein] (PMID 30796935)
- Acetylcysteine inhibits the reaction [Cadmium results in decreased expression of BCL2 mRNA] (PMID 32058163)
- Acetylcysteine inhibits the reaction [Cadmium results in decreased expression of BCL2 protein] (PMID 32058163)
- Acetylcysteine inhibits the reaction [Cisplatin results in decreased expression of BCL2 protein] (PMID 21616140)
- Acetylcysteine inhibits the reaction [dibromoacetonitrile results in decreased expression of BCL2 protein] (PMID 38065397)
- Acetylcysteine inhibits the reaction [Methylmercury Compounds results in decreased expression of BCL2 mRNA] (PMID 21549813)
- Acetylcysteine inhibits the reaction [mono-(2-ethylhexyl)phthalate results in decreased expression of BCL2 mRNA] (PMID 23077170)
- Acetylcysteine inhibits the reaction [Paraquat results in decreased expression of BCL2 protein] (PMID 31368586)
- Acetylcysteine inhibits the reaction [salubrinal promotes the reaction [Cisplatin results in decreased expression of BCL2 protein]] (PMID 21616140)
- Acetylcysteine inhibits the reaction [3-Pyridinecarboxylic acid, 1,4-dihydro-2,6-dimethyl-5-nitro-4-(2-(trifluoromethyl)phenyl)-, Methyl ester results in decreased expression of BCL2L1 protein] (PMID 37308051)
- Acetylcysteine inhibits the reaction [Oxygen deficiency results in increased secretion of BDNF protein] (PMID 16553631)
- Acetylcysteine inhibits the reaction [[Air Pollutants, Occupational results in increased abundance of Particulate Matter] which results in increased expression of BECN1 protein] (PMID 27208422)
- Acetylcysteine inhibits the reaction [[CASP2 protein affects the susceptibility to Rotenone] which results in increased expression of BECN1 protein] (PMID 21216964)
- Acetylcysteine inhibits the reaction [chromium hexavalent ion results in increased phosphorylation of BECN1 protein] (PMID 36739042)
- Acetylcysteine inhibits the reaction [dibromoacetonitrile results in increased expression of BECN1 protein] (PMID 38065397)
- Acetylcysteine inhibits the reaction [Particulate Matter results in increased expression of BECN1 protein] (PMID 27208422)
- Acetylcysteine inhibits the reaction [Trichloroethylene results in increased expression of BECN1 protein] (PMID 36849104)
- Acetylcysteine inhibits the reaction [Zinc Oxide analog results in increased expression of BECN1 protein] (PMID 24614525)
- Acetylcysteine inhibits the reaction [[Aluminum Chloride results in increased abundance of Aluminum] which results in decreased expression of BGLAP mRNA] (PMID 34547296)
- Acetylcysteine inhibits the reaction [[Aluminum Chloride results in increased abundance of Aluminum] which results in decreased expression of BGLAP protein] (PMID 34547296)
- Acetylcysteine inhibits the reaction [chromium hexavalent ion results in increased expression of BNIP3 protein] (PMID 36739042)
- Acetylcysteine inhibits the reaction [manganese chloride results in increased expression of BNIP3 protein] (PMID 19442826)
- Acetylcysteine inhibits the reaction [chloroacetic acid results in increased expression of CAPN1 protein] (PMID 25451595)
- Acetylcysteine inhibits the reaction [chloroacetic acid results in increased expression of CAPN2 protein] (PMID 25451595)
- [Acetylcysteine co-treated with (4-(((2-(3-fluoro-4-(trifluoromethyl)phenyl)-4-methyl-1,3-thiazol-5-yl)methyl)sulfanyl)-2-methylphenoxy)acetic acid] inhibits the reaction [Acetaminophen results in increased expression of and results in increased cleavage of CASP1 protein] (PMID 39617257)
- [Acetylcysteine co-treated with baicalin] inhibits the reaction [Cadmium Chloride results in increased cleavage of CASP1 protein] (PMID 38241915)
- Acetylcysteine inhibits the reaction [Acetaminophen results in increased expression of and results in increased cleavage of CASP1 protein] (PMID 39617257)
- Acetylcysteine inhibits the reaction [Aluminum Chloride results in increased expression of CASP1 mRNA] (PMID 36354081)
- Acetylcysteine inhibits the reaction [Aluminum Chloride results in increased expression of CASP1 protein] (PMID 36354081)
- Acetylcysteine inhibits the reaction [Arsenic Trioxide inhibits the reaction [anthrax toxin results in increased cleavage of CASP1 protein]] (PMID 24337744)
- Acetylcysteine inhibits the reaction [bisphenol A results in increased cleavage of CASP1 protein] (PMID 39260547)
- Acetylcysteine inhibits the reaction [bosutinib results in increased activity of CASP1 protein] (PMID 39134127)
- Acetylcysteine inhibits the reaction [bosutinib results in increased expression of CASP1 mRNA] (PMID 39134127)
- Acetylcysteine inhibits the reaction [Glucose results in increased cleavage of CASP1 protein] (PMID 27783111)
- Acetylcysteine inhibits the reaction [Imatinib Mesylate results in increased expression of CASP1 mRNA] (PMID 39134127)
- Acetylcysteine inhibits the reaction [Lipopolysaccharides results in increased cleavage of CASP1 protein] (PMID 28814068)
- Acetylcysteine inhibits the reaction [mono-(2-ethylhexyl)phthalate results in increased expression of CASP1 protein] (PMID 37692514)
- Acetylcysteine inhibits the reaction [Particulate Matter results in increased cleavage of CASP1 protein] (PMID 28814068)
- Acetylcysteine inhibits the reaction [ponatinib results in increased activity of CASP1 protein] (PMID 39134127)
- Acetylcysteine inhibits the reaction [ponatinib results in increased expression of CASP1 mRNA] (PMID 39134127)
- Acetylcysteine inhibits the reaction [Rotenone results in increased cleavage of CASP1 protein] (PMID 26086368)
- Acetylcysteine inhibits the reaction [sodium arsenite results in increased cleavage of CASP1 protein] (PMID 37295304)
- Acetylcysteine inhibits the reaction [Tobacco Smoke Pollution analog results in increased cleavage of CASP1 protein] (PMID 28814068)
- Acetylcysteine inhibits the reaction [Vehicle Emissions results in increased cleavage of CASP1 protein] (PMID 28814068)
- Acetylcysteine inhibits the reaction [Ziram results in decreased expression of and results in increased degradation of CASP1 protein] (PMID 25929180)
- Acetylcysteine inhibits the reaction [Arecoline results in increased cleavage of CASP12 protein] (PMID 38450909)
- Acetylcysteine inhibits the reaction [chloroacetic acid results in increased cleavage of and results in increased activity of CASP12 protein] (PMID 25451595)
- Acetylcysteine inhibits the reaction [methylmercuric chloride results in decreased expression of CASP12 protein] (PMID 31330229)
- Acetylcysteine inhibits the reaction [salubrinal promotes the reaction [Cisplatin results in increased cleavage of CASP12 protein]] (PMID 21616140)
- Acetylcysteine inhibits the reaction [Rotenone results in increased cleavage of CASP2 protein] (PMID 21216964)
- Acetylcysteine affects the reaction [nonylphenol results in increased cleavage of CASP3 protein] (PMID 23677851)
- Acetylcysteine inhibits the reaction [1,3-dichloro-2-propanol results in increased cleavage of CASP3 protein] (PMID 29248572)
- Acetylcysteine inhibits the reaction [2,4-dibromophenol metabolite results in increased expression of CASP3 protein modified form] (PMID 33961949)
- Acetylcysteine inhibits the reaction [3-Pyridinecarboxylic acid, 1,4-dihydro-2,6-dimethyl-5-nitro-4-(2-(trifluoromethyl)phenyl)-, Methyl ester results in increased cleavage of CASP3 protein] (PMID 37308051)
- Acetylcysteine inhibits the reaction [[Aluminum Chloride results in increased abundance of Aluminum] which results in increased cleavage of CASP3 protein] (PMID 34547296)
- Acetylcysteine inhibits the reaction [[Aluminum Chloride results in increased abundance of Aluminum] which results in increased expression of CASP3 mRNA] (PMID 34547296)
- Acetylcysteine inhibits the reaction [Arecoline results in increased cleavage of CASP3 protein] (PMID 38450909)
- Acetylcysteine inhibits the reaction [Arsenic Trioxide results in increased activity of CASP3 protein] (PMID 21533816, 24157283)
- Acetylcysteine inhibits the reaction [Arsenic Trioxide results in increased cleavage of and results in increased activity of CASP3 protein] (PMID 21565247)
- Acetylcysteine inhibits the reaction [benzyloxycarbonylleucyl-leucyl-leucine aldehyde results in increased activity of CASP3 protein] (PMID 20100472)
- Acetylcysteine inhibits the reaction [[bisphenol A co-treated with Dietary Fats co-treated with Cholesterol co-treated with Cholic Acid] results in increased cleavage of CASP3 protein] (PMID 35622622)
- Acetylcysteine inhibits the reaction [bisphenol A results in increased activity of CASP3 protein] (PMID 33485121)
- Acetylcysteine inhibits the reaction [[Cadmium Chloride results in increased abundance of Cadmium] which results in increased cleavage of CASP3 protein] (PMID 30796935)
- Acetylcysteine inhibits the reaction [Cadmium Chloride results in increased activity of CASP3 protein] (PMID 24299490)
- Acetylcysteine inhibits the reaction [Cadmium Chloride results in increased cleavage of CASP3 protein] (PMID 31676320, 36750343)
- Acetylcysteine inhibits the reaction [Cadmium Chloride results in increased expression of CASP3 mRNA] (PMID 36750343)
- Acetylcysteine inhibits the reaction [Cadmium results in increased activity of CASP3 protein] (PMID 32058163)
- Acetylcysteine inhibits the reaction [Cadmium results in increased cleavage of CASP3 protein] (PMID 29111403, 31521246)
- Acetylcysteine inhibits the reaction [Chlorpyrifos results in increased activity of and results in increased cleavage of CASP3 protein] (PMID 36252918)
- Acetylcysteine inhibits the reaction [Cisplatin results in increased cleavage of CASP3 protein] (PMID 21616140)
- Acetylcysteine inhibits the reaction [Cisplatin results in increased expression of CASP3 protein modified form] (PMID 29454061)
- Acetylcysteine inhibits the reaction [[cupric chloride results in increased abundance of Copper] promotes the reaction [[lead acetate results in increased abundance of Lead] which results in increased expression of and results in increased cleavage of CASP3 protein]] (PMID 40010429)
- Acetylcysteine inhibits the reaction [Diethylhexyl Phthalate results in increased cleavage of CASP3 protein] (PMID 31408635)
- Acetylcysteine inhibits the reaction [maduramicin results in increased expression of CASP3 protein modified form] (PMID 31229567)
- Acetylcysteine inhibits the reaction [mancozeb results in increased cleavage of CASP3 protein] (PMID 30037311)
- Acetylcysteine inhibits the reaction [[Mercuric Chloride co-treated with prolinedithiocarbamate] results in increased degradation of CASP3 protein] (PMID 22909951)
- Acetylcysteine inhibits the reaction [Mercuric Chloride results in increased activity of CASP3 protein] (PMID 15050407)
- Acetylcysteine inhibits the reaction [methylmercuric chloride results in increased expression of CASP3 protein modified form] (PMID 31330229)
- Acetylcysteine inhibits the reaction [Methylmercury Compounds results in increased activity of CASP3 protein] (PMID 21549813)
- Acetylcysteine inhibits the reaction [Methylmercury Compounds results in increased expression of CASP3 mRNA] (PMID 21549813)
- Acetylcysteine inhibits the reaction [mono-(2-ethylhexyl)phthalate results in increased cleavage of CASP3 protein] (PMID 39307383)
- Acetylcysteine inhibits the reaction [nitrofen results in increased cleavage of CASP3 protein] (PMID 15582350)
- Acetylcysteine inhibits the reaction [Oxaliplatin results in increased expression of CASP3 protein] (PMID 24908156)
- Acetylcysteine inhibits the reaction [POMC protein promotes the reaction [cobaltous chloride results in increased activity of CASP3 protein]] (PMID 24412703)
- Acetylcysteine inhibits the reaction [quinone analog results in increased expression of CASP3 protein modified form] (PMID 33961949)
- Acetylcysteine inhibits the reaction [Simvastatin results in increased activity of CASP3 protein] (PMID 20883752)
- Acetylcysteine inhibits the reaction [T-2 Toxin results in increased activity of CASP3 protein] (PMID 29432840)
- Acetylcysteine inhibits the reaction [Zinc Oxide analog results in increased cleavage of CASP3 protein] (PMID 24614525)
- [Acetylcysteine results in decreased abundance of Reactive Oxygen Species] inhibits the reaction [Cisplatin results in increased expression of CASP3 protein modified form] (PMID 29454061)
- Resveratrol inhibits the reaction [Acetylcysteine results in increased expression of CASP3 protein modified form] (PMID 25891866)
- Acetylcysteine inhibits the reaction [Tobacco Smoke Pollution results in increased expression of CASP4 mRNA] (PMID 16137721)
- Acetylcysteine inhibits the reaction [Arsenic Trioxide results in increased activity of CASP6 protein] (PMID 24157283)
- Acetylcysteine inhibits the reaction [Arsenic Trioxide results in increased activity of CASP7 protein] (PMID 24157283)
- Acetylcysteine inhibits the reaction [Chlorpyrifos results in increased cleavage of CASP7 protein] (PMID 36252918)
- Acetylcysteine inhibits the reaction [[Mercuric Chloride co-treated with prolinedithiocarbamate] results in increased degradation of CASP7 protein] (PMID 22909951)
- Acetylcysteine inhibits the reaction [methylmercuric chloride results in increased expression of CASP7 protein modified form] (PMID 31330229)
- Acetylcysteine inhibits the reaction [Methylmercury Compounds results in increased expression of CASP7 mRNA] (PMID 21549813)
- Acetylcysteine inhibits the reaction [cannabidiol hydroxyquinone results in increased activity of CASP8 protein] (PMID 20184945)
- Acetylcysteine inhibits the reaction [plumbagin results in increased activity of CASP8 protein] (PMID 20576514)
- Acetylcysteine inhibits the reaction [Simvastatin results in increased activity of CASP8 protein] (PMID 20883752)
- Acetylcysteine inhibits the reaction [T-2 Toxin results in increased activity of CASP8 protein] (PMID 29432840)
- Acetylcysteine inhibits the reaction [Zinc Oxide analog results in increased cleavage of CASP8 protein] (PMID 24614525)
- [Acetylcysteine results in decreased abundance of Reactive Oxygen Species] inhibits the reaction [Lipopolysaccharides promotes the reaction [Polystyrenes results in decreased expression of CASP8 mRNA]] (PMID 35833596)
- [Acetylcysteine results in decreased abundance of Reactive Oxygen Species] inhibits the reaction [Lipopolysaccharides promotes the reaction [Polystyrenes results in decreased expression of CASP8 protein]] (PMID 35833596)
- [Acetylcysteine results in decreased abundance of Reactive Oxygen Species] inhibits the reaction [Polystyrenes promotes the reaction [Lipopolysaccharides results in decreased expression of CASP8 mRNA]] (PMID 35833596)
- [Acetylcysteine results in decreased abundance of Reactive Oxygen Species] inhibits the reaction [Polystyrenes promotes the reaction [Lipopolysaccharides results in decreased expression of CASP8 protein]] (PMID 35833596)
- Acetylcysteine inhibits the reaction [Arecoline results in increased cleavage of CASP9 protein] (PMID 38450909)
- Acetylcysteine inhibits the reaction [Arsenic Trioxide results in decreased expression of CASP9 protein] (PMID 18336854)
- Acetylcysteine inhibits the reaction [Arsenic Trioxide results in increased activity of CASP9 protein] (PMID 24157283)
- Acetylcysteine inhibits the reaction [Cadmium Chloride results in increased expression of CASP9 mRNA] (PMID 36750343)
- Acetylcysteine inhibits the reaction [Cadmium Chloride results in increased expression of CASP9 protein] (PMID 36750343)
- Acetylcysteine inhibits the reaction [Cisplatin results in increased cleavage of CASP9 protein] (PMID 21616140)
- Acetylcysteine inhibits the reaction [methylmercuric chloride results in increased expression of CASP9 protein modified form] (PMID 31330229)
- Acetylcysteine inhibits the reaction [Methylmercury Compounds results in increased expression of CASP9 mRNA] (PMID 21549813)
- Acetylcysteine inhibits the reaction [monomethylarsonous acid results in decreased expression of CASP9 protein] (PMID 18336854)
